EYA3
Organism: Homo sapiens
Modification: dephosphorylation
Protein name: Protein phosphatase EYA3

Substrates and sites (the sources may list a subunit or partner of the modifying enzyme):
H2AX: Tyr143 [DEPOD; PMID 19234442, 19351884]